dio3a (ZFIN:ZDB-GENE-120406-7)
GO-CAM causal activity model. Organism: Danio rerio.

Annotated activities:
- dio3a acts causally upstream of or within chordate embryonic development [mutant phenotype: PMID 24467742]
- dio3a has thyroxine 5'-deiodinase activity [direct assay: PMID 25004091]